1H-(1,2,4)oxadiazolo(4,3-a)quinoxalin-1-one
Oryctolagus cuniculus, Comparative Toxicogenomics Database, MeSH C095284

1H-(1,2,4)oxadiazolo(4,3-a)quinoxalin-1-one results in decreased activity of protein:
- GUCA1A (PMID 15933248)

Interactions in context:
- [1H-(1,2,4)oxadiazolo(4,3-a)quinoxalin-1-one results in decreased activity of GUCA1A protein] which affects the susceptibility to Phenylephrine (PMID 15933248)
- NOS2 protein affects the reaction [[1H-(1,2,4)oxadiazolo(4,3-a)quinoxalin-1-one results in decreased activity of GUCA1A protein] which affects the susceptibility to Phenylephrine] (PMID 15933248)

Effects on cell and tissue processes:
- 1H-(1,2,4)oxadiazolo(4,3-a)quinoxalin-1-one inhibits the reaction [remogliflozin etabonate results in increased vasodilation], in Femoral Artery (PMID 39788209)
